A KEGG ortholog group

Pathways
* Synaptic vesicle cycle (map04721)

Diseases
* Neurodevelopmental disorder with movement abnormalities or hypotonia (H02397)

Functional classification
* KEGG Orthology (KO) > Brite Hierarchies > Protein families: genetic information processing > Membrane trafficking
* Membrane trafficking > Exocytosis > Calcium ion-dependent exocytosis > Synaptotagmins

The ortholog described above: synaptotagmin-1
KEGG ortholog K15290
Symbol: SYT1

Genes in model organisms
* Homo sapiens (human): SYT1
* Mus musculus (house mouse): Syt1
* Drosophila melanogaster (fruit fly): Syt1
* Caenorhabditis elegans (nematode): snt-1
* Rattus norvegicus (rat): Syt1
* Danio rerio (zebrafish): syt1b, syt1a

Cross-references
* GO: 0017075 0005544

References
* Yoshihara M and Montana ES. The synaptotagmins: calcium sensors for vesicular trafficking. Neuroscientist 10:566-74 (2004) doi:10.1177/1073858404268770
* Tucker WC and Chapman ER. Role of synaptotagmin in Ca2+-triggered exocytosis. Biochem J 366:1-13 (2002) doi:10.1042/BJ20020776
